ent-sandaracopimaradiene-3alpha-ol (cpd28879) in ModelSEED biochemistry

formula C20H32O, charge 0, mass 288.472

Synonyms: hydroxy-sandaracopimaradiene

Formed in:
- (+)-Sandaracopimaradiene <=> ent-sandaracopimaradiene-3alpha-ol (rxn28871)
Consumed in:
- ent-sandaracopimaradiene-3alpha-ol <=> 3, 7-Dihydroxy-(+)-sandaracopimaradiene (rxn28858)
- ent-sandaracopimaradiene-3alpha-ol <=> oryzalexin F (rxn28870)
- ent-sandaracopimaradiene-3alpha-ol <=> oryzalexin E (rxn28872)